# Dcdc2-Kif3a complex

Organism: Rattus norvegicus
Source: CORUM
Cell line: primary hippocampal neurons
Purification: coimmunoprecipitation
Reference: PMID 21698230

Subunits (2):
- Kif3a (kinesin family member 3a): Kinesin-like protein KIF3A
- Dcdc2a (doublecortin domain containing 2a): Doublecortin domain-containing protein 2

Functions: cilium
